Stap1 (MGI:MGI:1926193)
Organism: Mus musculus
Type: Gene Ontology causal activity model

Annotated activities:
- Stap1 acts causally upstream of or within myeloid cell differentiation [author statement supported by traceable reference: PMID 10679268]
- Stap1 acts causally upstream of or within response to bacterium [expression pattern: PMID 23012479]
- Stap1 acts causally upstream of or within cell surface receptor protein tyrosine kinase signaling pathway [direct assay: PMID 10679268]
- Stap1 has protein binding; input Tec [physical interaction: PMID 11716489]
- Stap1 has protein binding; input Kit [physical interaction: PMID 10679268]
- Stap1 has protein-macromolecule adaptor activity [direct assay: PMID 10679268]
Other statements:
- Stap1 (part of protein-containing complex) [sequence orthology: PMID 18468998]